Caption: Schematic of the findings in this study. The PI3K-Akt signaling pathway and Ras signaling pathway were activated in the Fvb mice and promoted breast cancer progression. The pathways regulating cellular senescence and apoptosis were enriched in the up-regulated DEGs in the Fvb.B6 mice and suppressed breast cancer progression. The oncogenic pathways validated by analyzing available human breast invasive carcinoma samples in TCGA database are indicated in red.
Paper: Global expression profiling and pathway analysis of mouse mammary tumor reveals strain and stage specific dysregulated pathways in breast cancer progression. Yan Mei, et al. Cell Cycle. 2018;17(8):963-973. PMC6103659, F6
Pathway figure: Schematic of the findings in this study
